hsa-miR-3681-5p
Homo sapiens, DIANA-TarBase

Experimentally supported targets (25):
CLIC2, FADS1, LYRM2, TSPYL1, PPP3R1, TMEM214, NSDHL, RIC1, ATL3, DCP1A, QSER1, BLCAP, ADAM22, MEF2C, EXD3, GRK3, COXFA4, CBFA2T3, CCR1, ANKRD40, NUP155, CHD4, CTNNB1, SLC25A38, CLDND1
